vwc2 (ZFIN:ZDB-GENE-090313-315)
GO-CAM causal activity model. Organism: Danio rerio.

Annotated activities:
- vwc2 acts causally upstream of or within forebrain development [PMID 28448525]
- vwc2 acts causally upstream of or within nervous system development [PMID 19852960]